Curated chemical-gene interactions, Comparative Toxicogenomics Database
Organism: Mus musculus

Effects on cell and tissue processes:
- [Diquat affects fatty acid metabolic process] which results in increased abundance of the compound, in Kidney (PMID 36851058)

Compound: guanidinopropionic acid (MeSH C005775)
